Curated chemical-gene interactions, Comparative Toxicogenomics Database
Organism: Rattus norvegicus

The compound binds to protein:
- Adgrl1, Adgrl2 (PMID 10026162)

Interactions in context:
- ADGRL1 protein results in increased susceptibility to the compound (PMID 10026162)
- [the compound binds to ADGRL1 protein] which results in increased uptake of Calcium (PMID 10026162)
- ADGRL2 protein results in increased susceptibility to the compound (PMID 10026162)
- [the compound binds to ADGRL2 protein] which results in increased uptake of Calcium (PMID 10026162)
- [the compound promotes the reaction [RAB3A protein results in increased cleavage of Guanosine Triphosphate]] promotes the reaction [Guanosine Diphosphate binds to RAB3A protein] (PMID 7929154)

Effects on cell and tissue processes:
- the compound results in decreased positive regulation of sodium ion transmembrane transport, in Ganglia, Spinal, Neurons, Cells, Cultured (PMID 24616210)
- the compound results in decreased positive regulation of voltage-gated calcium channel activity, in Ganglia, Spinal, Neurons, Cells, Cultured (PMID 24616210)
- the compound results in decreased positive regulation of voltage-gated potassium channel activity, in Ganglia, Spinal, Neurons, Cells, Cultured (PMID 24616210)

Compound: black widow spider venom (MeSH C038599)
